Hcn1 (MGI:MGI:1096392)
GO-CAM causal activity model. Organism: Mus musculus.

Annotated activities:
- Hcn1 has intracellularly cAMP-activated cation channel activity [direct assay: PMID 30886335]
- Hcn1 acts causally upstream of or within neuronal action potential (occurs in cellular_component; occurs in basolateral amygdaloid nucleus) [direct assay: PMID 30886335]
- Hcn1 acts causally upstream of or within general adaptation syndrome, behavioral process [direct assay: PMID 30886335]
- Hcn1 acts causally upstream of or within apical protein localization [mutant phenotype: PMID 15564593]
- Hcn1 acts causally upstream of or within retinal cone cell development (results in development of retina) [mutant phenotype: PMID 21052544]
- Hcn1 has protein binding; input Tmem74 [physical interaction: PMID 30886335]
- Hcn1 has protein binding; input Pex5l [physical interaction: PMID 15564593]
Other statements:
- Hcn1 (located in axon) [direct assay: PMID 15479642]
- Hcn1 (located in dendrite (part of hippocampus CA1; part of pyramidal neuron)) [direct assay: PMID 15564593]
- Hcn1 (located in dendrite (part of neocortex; part of pyramidal neuron)) [direct assay: PMID 15564593]
- Hcn1 (located in dendrite (part of pyramidal neuron; part of retrohippocampal cortex)) [direct assay: PMID 15564593]
- Hcn1 (located in dendrite (part of subiculum; part of pyramidal neuron)) [direct assay: PMID 15564593]
- Hcn1 (located in dendrite (part of superior colliculus; part of pyramidal neuron)) [direct assay: PMID 15564593]
- Hcn1 (located in plasma membrane) [direct assay: PMID 30886335]